Organism: Bacillus subtilis 168
Source: SubtiWiki functional category

Genes and their functions:
- aag (BSU_38620): DNA repair, survival of stress conditions
   product: hypoxanthine-DNA glycosylase
   reaction: binds to 8-oxoG, abasic, and RNA base DNA lesions [PMID 37250769]; removes hypoxanthine, 3-alkylated purines, and 1,N6-ethenoadenine from DNA; hypoxanthine and 1,N6-ethenoadenine are the preferred substrates [PMID 14729667]; protects sporulating cells from cytotoxic and genotoxic effects of MMS [PMID 27698084]
   localization: forespore [PMID 27698084]
- adhA (BSU_27010): response to toxic formaldehyde
   product: thiol-dependent aldehyde dehydrogenase, reduction of aldehydes
- adhR (BSU_27000): regulation of the protective response to formaldehyde and methylglyoxal
   product: transcriptional activator (MerR family)
   modification: activity probably redox-controlled via thiol-(S)-alkylation at Cys-52 by aldehydes [PMID 19170879]
   localization: cytoplasmic
- ahpC (BSU_40090): resistance against peroxide stres
   product: alkyl hydroperoxide reductase (small subunit)
   EC: 1.11.1.15
   reaction: [protein]-dithiol + hydroperoxide => [protein]-disulfide + alcohol + H2O (according to UniProt)
   modification: phosphorylated on ser/ thr/ tyr [PMID 16493705]; CoA is attached to Cys-166 in spores [PMID 33206970]
- ahpF (BSU_40100): resistance against peroxide stress
   product: alkyl hydroperoxide reductase (large subunit) / NADH dehydrogenase
   EC: 1.6.99.3
   reaction: A + H+ + NADH => AH2 + NAD+ (according to UniProt)
   cofactors: FAD (according to UniProt)
   modification: phosphorylation on (Ser-48 OR Ser-49) [PMID 17218307]; phosphorylated on Arg-457 [PMID 22517742]
   localization: cell membrane (according to Swiss-Prot)
- ahpT (BSU_14230): protection of proteins against oxidative damage
   product: thiol disulfide oxidoreductase
   localization: cytoplasm (according to Swiss-Prot)
- aldY (BSU_38830): stress resistance
   product: aldehyde dehydrogenase (NAD)
   reaction: aldehyde + H2O + NAD+ => carboxylate + 2 H+ + NADH (according to UniProt)
- azoR1 (BSU_19230): quinone detoxification
   product: azoreductase
   reaction: anthranilate + N,N-dimethyl-1,4-phenylenediamine + 2 NAD+ => 2-(4-dimethylaminophenyl)diazenylbenzoate + 2 H+ + 2 NADH (according to UniProt)
- azoR2 (BSU_33540): resistance to 2-methylhydroquinone
   product: azoreductase
   reaction: anthranilate + N,N-dimethyl-1,4-phenylenediamine + 2 NAD+ => 2-(4-dimethylaminophenyl)diazenylbenzoate + 2 H+ + 2 NADH (according to UniProt)
- bdr (BSU_22950): recycling of oxidized bacillithiol disulfide to the reduced form (BSH)
   product: FAD-containing NADPH-dependent bacillithiol disulfide reductase
   reaction: recycling of oxidized bacillithiol disulfide (BSSB) to the reduced form (BSH) [PMID 30636083]; bacilliredoxin reductase activity [PMID 33722570]
   cofactors: FAD; NADPH
   localization: cell membrane (according to Swiss-Prot)
- brxA (BSU_21860): de-bacillithiolation of S-bacillithiolated ohrR and metE
   product: bacilliredoxin
   reaction: de-bacillithiolation of S-bacillithiolated ohrR and metE [PMID 24313874]
   modification: S-bacillithiolation upon hypochlorite stress on Cys-53 [PMID 21749987]
- brxB (BSU_23990): de-bacillithiolation of S-bacillithiolated ohrR and metE
   product: bacilliredoxin
   reaction: de-bacillithiolation of S-bacillithiolated ohrR and metE [PMID 24313874]
- bsaA (BSU_21900): unknown
- bshA (BSU_22460): biosynthesis of bacillithiol
   product: L-malic acid glycosyltransferase
   reaction: UDP-GlcNAc + L-malate => (S)-malyl N-acetyl-α-D-glucosaminide + H+ + UDP [PMID 20308541]; also uses D-malate as a substrate, but with much lower affinity [PMID 20308541]
   effectors: subject to feedback inhibition by bacillithiol [PMID 22569254]
- bshB1 (BSU_22470): biosynthesis of bacillithiol
   product: N-acetylglucosamine-malate deacetylase
   reaction: (S)-malyl N-acetyl-α-D-glucosaminide + H2O => (S)-malyl α-D-glucosaminide + acetate (according to UniProt)
   cofactors: Zn2+ [PMID 31867856]
- bshB2 (BSU_19460): biosynthesis of bacillithiol
   product: N-acetylglucosamin-malate deacetylase
   reaction: (S)-malyl N-acetyl-α-D-glucosaminide + H2O => (S)-malyl α-D-glucosaminide + acetate (according to UniProt)
- bshC (BSU_15120): biosynthesis of bacillithiol
   product: cysteine-adding enzyme
- bstA (BSU_08390): detoxification
   product: bacillithiol S-transferase
   cofactors: Ni(2+) [PMID 15581359]
   localization: cytoplasm (according to Swiss-Prot)
- catD (BSU_08230): detoxification of catechol
   localization: cell membrane (according to Swiss-Prot)
- catE (BSU_08240): detoxification of catechol
   product: catechol 2,3-dioxygenase
   reaction: catechol + O2 => (2Z,4E)-2-hydroxy-6-oxohexa-2,4-dienoate + H+ (according to UniProt)
- catR (BSU_33680): resistance against oxidative and electrophile stress
   product: MarR/DUF24 family transcription repressor
   reaction: MarR/DUF24 family transcription repressor of the catD-catE operon [PMID 20639328]
   modification: in responsse to the presence of diamides or quinones, Cys-7 forms intermolecular disulfide bonds, this results in loss of DNA-bindig ability (induction of catD-catE) [PMID 20639328]
- csbA (BSU_35180): protection against paraquat stress
   localization: cell membrane (according to UniProt)
- csbB (BSU_08600): lipoteichoic acid glycosylation , survival of stress conditions
   product: lipoteichoic acid glycosyltransferase
   localization: cell membrane (according to Swiss-Prot)
- csbC (BSU_39810): protection against paraquat stress
   product: putative sugar-H+ symporter
   localization: homogeneously distributed in the cell membrane [PMID 23180473]
- cypC (BSU_02100): biosynthesis of beta-hydroxy fatty acid for lipopeptides
   product: fatty acid beta-hydroxylating cytochrome P450, protection against paraquat stress
   reaction: hydroxylation of a long-chain fatty acid (e.g. myristic acid) at the alpha- and beta-positions using hydrogen peroxide as an oxidant [PMID 12519760]; 1,2-saturated fatty acid + H2O2 => 2-hydroxy fatty acid + H2O (according to UniProt); 2,3-saturated fatty acid + H2O2 => 3-hydroxy fatty acid + H2O (according to UniProt)
   cofactors: heme [PMID 40892117]
- dps (BSU_30650): iron storage, survival of of stress conditions
   product: mini-ferritin
- efeB (BSU_38260): ferrous iron conversion
   product: heme peroxidase in elemental iron uptake
   EC: 1.11.1.-
   reaction: oxidizes ferrous iron to ferric iron for uptake by efeO-efeU [PMID 23764491]; eliminates reactive oxygen species that accumulate in the presence of ferrous iron [PMID 23764491]; peroxide detoxification under microaerobic conditions [PMID 23764491]
   cofactors: protoheme IX [PMID 23764491]
   effectors: activity is increased in the presence of efeO due to the displacement of ferric iron [PMID 23764491]
   localization: extracellular, secreted by the tatAY-tatCY complex [PMID 15554971]; tatAY-tatCY-dependent export of efeB requires a functional wprA [PMID 23180473]; forms a membrane-bound complex with efeU and efeO for iron uptake [PMID 23180473, 23764491]; attached to the membrane via efeU [PMID 23764491]
- forE1 (BSU_12170): survival of stress conditions
   product: essential subunit of formate:menadione oxidoreductase forC1-forE1
   reaction: acts as a membrane-associate scaffold for forC1, links formate oxidation to the aerobic respiratory chain [PMID 40855134]
   localization: associated to the membrane [PMID 40855134]
- glxA (BSU_38370): detoxification of methylglyoxal
   product: glyoxalase I
   reaction: methylglyoxal + bacillithiol => S-lactoyl-bacillithiol [PMID 24330391]
- glxB (BSU_32660): detoxification of methylglyoxal
   product: glyoxalase II
   reaction: S-lactoyl-bacillithiol => D-lactate + bacillithiol [PMID 24330391]
- guaD (BSU_13170): deamination of guanine to xanthine, purine salvage and interconversion
   product: guanine deaminase
   EC: 3.5.4.3
   reaction: guanine + H+ + H2O => NH4+ + xanthine (according to UniProt)
- hpf (BSU_35310): protection of essential ribosomal proteins (S2 and S3)
   product: ribosome hibernation promoting factor
   reaction: Hpf binds the 30S subunits of hibernating ribosomes, dimerization of Hpf results in 100S ribosome dimer formation [PMID 28468753, 26743942]
   modification: phosphorylated on Arg-6 [PMID 22517742]
   localization: cytoplasm (according to UniProt)
- hxlA (BSU_03460): ribulose monophosphate pathway for formaldehyde fixation
   product: 3-hexulose-6-phosphate synthase
   EC: 4.1.2.43
   reaction: D-ribulose 5-phosphate + formaldehyde => D-arabino-hex-3-ulose 6-phosphate (according to UniProt)
- hxlB (BSU_03450): ribulose monophosphate pathway for formaldehyde fixation
   product: 6-phospho-3-hexuloisomerase
   EC: 5.3.1.27
   reaction: D-arabino-hex-3-ulose 6-phosphate => β-D-fructose 6-phosphate (according to UniProt)
- hxlR (BSU_03470): regulation of the ribulose monophosphate pathway
   product: MarR/DUF24 family transcription activator
   reaction: transcription activation of the ribulose monophosphate pathway for formaldehyde fixation and detoxification
   effectors: formaldehyde stimulates transcription activation by HxlR [PMID 33495458]
- hypO (BSU_07830): protection against NaOCl stress
   product: NADPH-flavin nitroreductase
   reaction: reduction of 2,6-dinitrotoluene [PMID 31392514]
   cofactors: FMN [PMID 21635694] (according to UniProt); NADP [PMID 31392514]
- hypR (BSU_40540): control of the nitroreductase gene hypO in response to disulfide stress (diamide, NaOCl)
   product: MarR/DUF24 family transcription regulator HypR
   kinetics: Cys14 redox sensing Cys, has lower pKa of 6.36 [PMID 22238377]
   modification: oxidized to Cys14-Cys49' intersubunit disulfides by disulfide stress [PMID 22238377]; Cys14 and Cys49' are about 8-9 Angstrm apart in reduced HypR-Dimer, oxidation moves the major groove recognition alpha4 helices of the HypR dimer about 4 Angstroem towards each other that leads to activation of HypR [PMID 22238377]
   localization: cytoplasmic
- katA (BSU_08820): detoxification (degradation) of hydrogen peroxide
   product: vegetative catalase
   EC: 1.11.1.6
   reaction: 2 H2O2 => 2 H2O + O2 (according to UniProt)
   cofactors: contains an iron-sulfur cluster; heme [PMID 36191235]
   effectors: catalase activity is enhanced upon interaction with yjoB [PMID 36191235]
   modification: phosphorylated on Arg-366 [PMID 22517742]
   localization: cytoplasm (according to Swiss-Prot)
- katE (BSU_39050): detoxification (degradation) of hydrogen peroxide
   product: catalase 2
   reaction: 2 H2O2 => O2 + 2 H2O (according to UniProt)
- katX (BSU_38630): detoxification (degradation) of hydrogen peroxide
   product: catalase (major catalase in spores)
   reaction: 2 H2O2 => 2 H2O + O2 (according to UniProt)
   localization: cytoplasm (according to Swiss-Prot)
- liaF (BSU_33100): control of liaR activity
   product: negative effector of liaS
   reaction: inhibitor of liaS kinase activity, maintains liaS in the phosphatase state in the absence of the stress signal [PMID 23279150]
   localization: cell membrane (according to UniProt)
- liaG (BSU_33110): unknown
   localization: cell membrane [PMID 35604119]
- liaH (BSU_33120): resistance against oxidative stress and cell wall antibiotics, protein secretion
   product: accessory subunit of the tatAY-tatCY protein secretion complex
   localization: variable (spotty) protein [PMID 16479537]; throughout the cytoplasm under non-inducing conditions [PMID 24666271]; co-localizes with liaI in distinct static spots at the cytoplasma membrane under stress conditions [PMID 24666271]
- liaI (BSU_33130): resistance against oxidative stress and cell wall antibiotics
   product: membrane anchor for liaH
   localization: cell membrane [PMID 24666271]; forms highly dynamic membrane-associated foci under non-inducing conditions [PMID 24666271]; co-localizes with liaH in distinct static spots at the cytoplasma membrane under stress conditions [PMID 24666271]
- liaR (BSU_33080): regulation of the liaI-liaH-liaG-liaF-liaS-liaR operon
   product: two-component response regulator
   reaction: regulation of the  liaI-liaH-liaG-liaF-liaS-liaR operon in response to bacitracin
   modification: phosphorylation on a Asp residue by liaS
   localization: cytoplasm (according to Swiss-Prot)
- liaS (BSU_33090): control of liaR activity in response to bacitracin
   product: two-component sensor kinase
   reaction: autophosphorylation, phosphorylation of liaR; dephosphorylation of liaR in the absence of the stress signal [PMID 23279150]; ATP + protein L-histidine => ADP + protein N-phospho-L-histidine (according to UniProt)
   effectors: LiaS kinase activity is inhibited by liaF, phosphatase acitivity is maintained by liaF in the absence of the stress signal [PMID 23279150]
   modification: autophosphorylation on a His residue
   localization: cell membrane (according to UniProt)
- mgsR (BSU_24770): controls a subset of general stress genes
   product: transcriptional regulator
   reaction: exerts a positive or negative effect on the expression of 53 or 18 stress genes, respectively [PMID 18643936]
   modification: mgsR is subject to post-translational redox-sensitive activation by intramolecular disulfide bond formation in response to ethanol stress [PMID 22812682]; phosphorylation on R17, R95 by mcsB, this tags the protein for degradation by clpX-clpP [PMID 32477307, 30962353]
- mhqA (BSU_12870): resistence to methyl-hydroxyquinone
   product: hydroquinone-specific dioxygenase
   localization: cytoplasm (according to Swiss-Prot)
- mhqD (BSU_19560): may be involved in protection against methyl-hydroquinone
- mhqE (BSU_19570): resistance to methyl hydroquinone and catechol
   product: dioxygenase/glyoxalase
   localization: cytoplasm (according to Swiss-Prot)
- mhqN (BSU_05480): unknown
- mhqO (BSU_05490): resistence to methyl-hydroxyquinone
   product: hydroquinone-specific dioxygenase
   localization: cytoplasm (according to Swiss-Prot)
- mhqP (BSU_05500): may be involved in protection against methyl-hydroquinone
- mhqR (BSU_13670): regulation of resistance to quinones and diamide
   product: MarR family transcriptional repressor
- mrgA (BSU_32990): iron storage,
   product: mini-ferritin, DNA-binding stress protein
   reaction: forms highly stable, multimeric protein-DNA complexes which protect against oxidative killing
   cofactors: contains an iron-sulfur cluster
- msrA (BSU_21690): regeneration of methionine and restoration of protein function after oxidative damage
   product: peptide methionine sulfoxide reductase
   EC: 1.8.4.11
   reaction: [thioredoxin]-disulfide + H2O + L-methionyl-[protein] => [thioredoxin]-dithiol + L-methionyl-(S)-S-oxide-[protein](according to UniProt); [thioredoxin]-disulfide + H2O + L-methionine => [thioredoxin]-dithiol + L-methionine (S)-S-oxide (according to UniProt)
- msrB (BSU_21680): regeneration of methionine and restoration of protein function after oxidative damage
   product: peptide methionine sulfoxide reductase
   EC: 1.8.4.12
   reaction: [thioredoxin]-disulfide + H2O + L-methionyl-[protein] => [thioredoxin]-dithiol + L-methionyl-(R)-S-oxide-[protein] (according to UniProt)
- nfrA (BSU_38110): unknown
   product: FMN-containing NADPH-linked nitro/flavin reductase
   reaction: possesses an NADH oxidase activity that leads to high concentrations of oxygen peroxide and an NAD( ) degrading activity leading to free nicotinamide [PMID 20727352]; FMNH2 + NADP+ => FMN + 2 H+ + NADPH (according to UniProt)
   cofactors: FMN or FAD [PMID 21635694]
- nox (BSU_19550): regeneration of NAD from NADH
   product: NADH oxidase
   reaction: NADH + H+ + O2 => NAD+ + H2O [PMID 37106723, 26312069]
   cofactors: FAD [PMID 37106723]
- ohrA (BSU_13140): organic peroxide resistance
   product: peroxiredoxin
- ohrB (BSU_13160): organic peroxide resistance
   modification: Cys55-Cys119 form catalytic disulfide bond [PMID 18084074]
- ohrR (BSU_13150): regulation of ohrA expression in response to organic peroxides
   product: transcription repressor (MarR family)
   modification: senses organic peroxides and NaOCl, released from DNA upon oxidation of an active site cysteine; S-bacillithiolated by NaOCl and CHP stress on Cys-15, this results in release from the ohrA promoter [PMID 21749987]
   localization: cytoplasm (according to Swiss-Prot)
- perR (BSU_08730): regulation of the response to peroxide
   product: transcriptional repressor (Fur family)
   cofactors: contains an Fe2+ at the regulatory site and Zn2+ [PMID 22797754]
   effectors: responds to the presence of hydrogen peroxide [PMID 29738773]
   modification: selective metal catalyzed oxidation of two histidine residues of the regulatory site results in induction (loss of DNA-binding activity) [PMID 19508285]
   localization: cytoplasm (according to Swiss-Prot)
- rnr (BSU_33610): nonspecific degradation of rRNA
   product: exoribonuclease RNase R (EC 3.1.-.-)
   reaction: 3'-5'-exoribonuclease; Exonucleolytic cleavage in the 3'- to 5'-direction to yield nucleoside 5'-phosphates (according to UniProt)
- sodA (BSU_25020): detoxification of oxygen radicals
   product: superoxide dismutase
   EC: 1.15.1.1
   reaction: 2 H+ + 2 superoxide => H2O2 + O2 (according to UniProt)
   cofactors: Mn(2+)
   modification: phosphorylation on Thr-34 AND Thr-70 [PMID 17218307]
   localization: cytoplasm [PMID 22174384]
- sodF (BSU_19330): detoxification of oxygen radicals
   product: superoxide dismutase
   reaction: 2 superoxide + 2 H+ => O2 + H2O2 (according to UniProt)
   cofactors: contains an iron-sulfur cluster
- spx (BSU_11500): negative and positive regulator of many genes
   product: transcriptional regulator Spx
   reaction: transcriptional regulator of many genes in response to thiol specific oxidative stress (transcription activator of trxA and trxB); in addition, Spx inhibits transcription by binding to the C-terminal domain of the alpha subunit of RNAP (rpoA), disrupting complex formation between RNAP and certain transcriptional activator proteins like resD and comA; in response to thiol specific oxidative stress, Spx can also activate transcription, making it a general regulator that exerts both positive and negative control over transcription initiation; involved in competence regulation [PMID 11703662]; inhibits expression of translation-related genes during heat stress [PMID 30480837]
   modification: Cysteine oxidation of CXXC motif; phosphorylation on R14, R91, R100, R112 by McsB, dephosphosphorylation by YwlE [PMID 30962353]
   localization: cytoplasm (according to UniProt)
- sqhC (BSU_19320): biosynthesis of sporulenes
   product: squalene-hopene cyclase
   reaction: sporulenol => H2O + tetraprenyl-β-curcumene (according to UniProt); production of sporulenes, polycyclic terpenoid lipids [PMID 18436644]; protection of the spore against oxidative stress [PMID 18436644]
   localization: surrounds the forespores [PMID 18436644]
- tpx (BSU_29490): unknown
   reaction: [protein]-dithiol + hydroperoxide => [protein]-disulfide + alcohol + H2O (according to UniProt)
- trxA (BSU_28500): protection of proteins against oxidative damage
   product: thioredoxin
   reaction: cleavage of CoA moieties from modified proteins [PMID 37107313]
   localization: cytoplasm [PMID 17501922]
   essential: yes
- trxB (BSU_34790): keeps thioredoxin in the reduced state
   product: thioredoxin reductase (NADPH)
   EC: 1.8.1.9
   reaction: Thioredoxin + NADP+ => thioredoxin disulfide +  NADPH [PMID 30855939]
   cofactors: FAD [PMID 30855939]
   localization: cytoplasm (according to Swiss-Prot)
   essential: yes
- tsaE (BSU_05910): control of tRNA modification
   product: protein kinase involved in tRNA modification
   reaction: biosynthesis of the threonylcarbamoyladenosine (t6A) residue at position 37 of ANN-decoding tRNAs using L-threonylcarbamoyl-AMP (tsaB-tsaD-tsaE) [PMID 23072323, 21183954]; autophosphorylation on Ser-60, Thr-55, Thr-62, and Thr-64 [PMID 28890133]; phosphorylation of tsaD [PMID 28890133]
   cofactors: Mg2+ [PMID 28890133]
   kinetics: K(M) for ATP: 60 myM, V(max) 10 nmol/min  [PMID 19246765]
   modification: autophosphorylation on Ser-60, Thr-55, Thr-62, and Thr-64 [PMID 28890133]
   localization: cytoplasm with the exception of the nucleoid region  [PMID 19246765]
- ushA (BSU_23830): maintainance of the pool of undecaprenyl phosphate
   product: undecaprenyl-monophosphate sugar hydrolase
- ydaG (BSU_04220): survival of stress conditions
   product: putative pyridoxamine 5'-phosphate oxidase
- ydeA (BSU_05110): detoxification of methylglyoxal
   product: glyoxalase III-like enzyme
   reaction: methylglyoxal - D-lactate [PMID 24330391]
- ydhK (BSU_05790): survival of stress conditions
- yerD (BSU_06590): protection against paraquat stress
   cofactors: FMN or FAD [PMID 21635694]
   localization: cell membrane (according to UniProt)
- yfhE (BSU_08500): survival of stress conditions and low temperatures
- yfkH (BSU_07900): survival of stress conditions
   localization: membrane (according to UniProt)
- yfkI (BSU_07890): protection against paraquat stress
- yfkJ (BSU_07880): survival of stress conditions
   product: protein tyrosine phosphatase
   EC: 3.1.3.48
   reaction: H2O + O-phospho-L-tyrosyl-[protein] => L-tyrosyl-[protein] + phosphate (according to UniProt)
- yfkM (BSU_07850): detoxification of methylglyoxal
   product: glyoxalase III-like enzyme
   reaction: methylglyoxal -→ D-lactate [PMID 24330391]
- yfkS (BSU_07770): germination, survival of of stress conditions
   product: D protein for the yfkQ-yfkR-yfkT germinant receptor
   localization: membrane (according to UniProt)
- yflA (BSU_07750): protection against paraquat stress
   localization: cell membrane (according to UniProt)
- yhdA (BSU_09340): protection against oxidative stress
   product: NADPH-dependent FMN oxidoreductase
   cofactors: FMN [PMID 16752898]; NADPH [PMID 32801174]
- yhdN (BSU_09530): detoxification of methylglyoxal
   product: aldo/keto reductase, specific for NADP
   reaction: methylglyoxal -=> acetol [PMID 24330391]
   cofactors: NADPH [PMID 24330391]
- yitT (BSU_11120): protection against paraquat stress
   localization: cell membrane (according to UniProt)
- yjbC (BSU_11490): survival of paraquat stress
- yjbI (BSU_11560): prevents oxidative aggregation of cell-surface proteins
   product: protein hydroperoxide peroxidase
   reaction: binds sulfide with high affinity [PMID 20102180]; removes hydroperoxide groups from oxidised proteins [PMID 36125244]
   kinetics: K(D) for hydrogen sulfide = 5.0x10(6) M-1 [PMID 20102180]
   localization: cell surface [PMID 36125244]
- ylxP (BSU_16640): protection against paraquat stress
- ymaD (BSU_17280): protection against oxidative stress
   product: putative peroxiredoxin
- yodB (BSU_19540): regulation of quinone and diamide detoxification
   product: MarR/DUF24 family transcription repressor
   effectors: responds distinctly to diamide or methyl-p-benzoquinone [PMID 27531959]
   modification: redox-controlled by intersubunit disulfide formation of Cys6 and Cys101' in response to quinones and diamide
- yojM (BSU_19400): unknown
   product: superoxide dismutase
   cofactors: zinc
- yqhB (BSU_24750): protection against stress conditions
   localization: cell membrane (according to UniProt)
- yqjM (BSU_23820): reduction of double bonds of nonsaturated aldehydes
   product: NADPH-dependent flavin oxidoreductase
   reaction: A + H+ + NADPH => AH2 + NADP+ (according to UniProt)
   cofactors: FMN [PMID 15890652]
- yraA (BSU_27020): detoxification of methylglyoxal
   product: glyoxalase III-like enzyme
   reaction: methylglyoxal - D-lactate [PMID 24330391]
- ytpQ (BSU_29830): biosynthesis of heme b under anaerobic conditions
   product: putative alternative coproporphyrinogen III oxidase
   reaction: coproporphyrinogen III => coproporphyrin III [PMID 38544863]
- yugU (BSU_31280): survival of stress conditions
- yvgN (BSU_33400): unknown
   product: glyoxal reductase
   EC: 1.1.1.283
   reaction: Lactaldehyde + NADP+ => methylglyoxal + NADPH (according to UniProt)
   cofactors: NADP+ [PMID 31165224]
- ywiE (BSU_37240): phospholipiid biosynthesis, protection against paraquat stress
   product: minor cardiolipin synthetase
   reaction: 2 1,2-diacyl-sn-glycero-3-phospho-(1'-sn-glycerol) => cardiolipin + glycerol (according to UniProt)
   localization: cell membrane (according to UniProt)
- yxiS (BSU_39040): survival of stress conditions
- yxjJ (BSU_38930): survival of stress conditions
   localization: membrane (according to UniProt)

Category: Resistance against oxidative and electrophile stress

Parent categories: Lifestyles > Coping with stress
